11 reactions in ModelSEED biochemistry, ordered through shared intermediates.

1. O2 + Catechol => 2 H+ + cis,cis-Muconate
  Catechol:oxygen 1,2-oxidoreductase(decyclizing), rxn00588; EC 1.13.11.1
2. H+ + cis,cis-Muconate <=> (S)-5-Oxo-2,5-dihydrofuran-2-acetate
  2,5-Dihydro-5-oxofuran-2-acetate lyase (decyclizing), rxn15641; EC 5.5.1.1; dG'0 -1.9 +/- 0.8 kcal/mol (openTECR)
3. (S)-5-Oxo-2,5-dihydrofuran-2-acetate => H+ + 3-oxoadipate-enol-lactone
  (S)-5-oxo-2,5-dihydrofuran-2-acetate delta3-delat2-isomerase, rxn15642; EC 5.3.3.4
4. H2O + 3-oxoadipate-enol-lactone <=> 3-Oxoadipate
  4-carboxymethylbut-3-en-4-olide enol-lactonohydrolase, rxn02144; EC 3.1.1.24
5. Succinyl-CoA + 3-Oxoadipate <=> Succinate + 3-Oxoadipyl-CoA
  Succinyl-CoA:3-oxoadipate CoA-transferase, rxn02143; EC 2.8.3.6; dG'0 2.8 +/- 1.5 kcal/mol (dGPredictor)
6. Acetyl-CoA + Succinyl-CoA <=> CoA + 3-Oxoadipyl-CoA
  Succinyl-CoA:acetyl-CoA C-acyltransferase, rxn00598; EC 2.3.1.-, 2.3.1.16, 2.3.1.174; dG'0 7.6 +/- 0.7 kcal/mol (eQuilibrator)
7. O2 + Protocatechuate => 2 H+ + 3-Carboxy-cis,cis-muconate
  Protocatechuate:oxygen 3,4-oxidoreductase (decyclizing), rxn01192; EC 1.13.11.3
8. 4-Carboxymuconolactone <=> H+ + 3-Carboxy-cis,cis-muconate
  2-Carboxy-2,5-dihydro-5-oxofuran-2-acetate lyase (decyclizing), rxn02369; EC 5.5.1.2
9. 4-Carboxymuconolactone => CO2 + 3-oxoadipate-enol-lactone
  4-Carboxymuconolactone carboxy-lyase, rxn02483; EC 4.1.1.44
10. Muconolactone <=> H+ + cis,cis-Muconate
  2,5-Dihydro-5-oxofuran-2-acetate lyase (decyclizing), rxn02782; EC 5.5.1.1; dG'0 1.9 +/- 0.8 kcal/mol (openTECR)
11. Muconolactone => H+ + 3-oxoadipate-enol-lactone
  5-oxo-2,5-dihydrofuran-2-acetate delta3-delat2-isomerase, rxn02971; EC 5.3.3.4

The MetaCyc pathway above is aromatic compounds degradation via β-ketoadipate.
Classes: Catechol Degradation; Aromatic Compound Degradation; Degradation/Utilization/Assimilation
Contained in: superpathway of aromatic compound degradation via 3-oxoadipate
Contains: 3-oxoadipate degradation; catechol degradation III (ortho-cleavage pathway); catechol degradation to β-ketoadipate; protocatechuate degradation II (ortho-cleavage pathway)